One subsystem of iEcSMS35_1347, a genome-scale metabolic model of Escherichia coli SMS-3-5: 8 reactions and 4 genes.

reaction | equation | compartment | EC | gene rule | PMID
Glucosyltransferase I LPS R1 core synthesis | R1 glucosyl inner core oligosaccharide lipid A + UDPglucose => R1 glucosyl glucosyl inner core oligosaccharide lipid A + H+ + UDP | cytosol | - | EcSMS35_3960 | -
Galactosyltransferase I  LPS R1 core synthesis | R1 glucosyl glucosyl glucosyl inner core oligosaccharide lipid A + UDPgalactose => R1 galactosyl glucosyl glucosyl glucosyl inner core oligosaccharide lipid A + H+ + UDP | cytosol | - | rfaJ2 [EcSMS35_3963] | -
Galactosyltransferase II  LPS R1 core synthesis | R1 galactosyl glucosyl glucosyl glucosyl inner core oligosaccharide lipid A + UDPgalactose => Core oligosaccharide lipid A + H+ + UDP | cytosol | - | waaW [EcSMS35_3961] | -
Glucosyltransferase I LPS R1 core synthesis | R1 glucosyl inner core oligosaccharide lipid A with laurate + UDPglucose => R1 glucosyl glucosyl inner core oligosaccharide lipid A with laurate + H+ + UDP | cytosol | - | EcSMS35_3960 | -
Galactosyltransferase I  LPS R1 core synthesis | R1 glucosyl glucosyl glucosyl inner core oligosaccharide lipid A with laurate + UDPgalactose => R1 galactosyl glucosyl glucosyl glucosyl inner core oligosaccharide lipid A with laurate + H+ + UDP | cytosol | - | rfaJ2 [EcSMS35_3963] | -
Galactosyltransferase II  LPS R1 core synthesis | R1 galactosyl glucosyl glucosyl glucosyl inner core oligosaccharide lipid A with laurate + UDPgalactose => Core oligosaccharide lipid A with laurate + H+ + UDP | cytosol | - | waaW [EcSMS35_3961] | -
LPS heptose kinase II  LPS core synthesis | ATP + Heptosyl phospho heptosyl heptosyl kdo2 lipidA with laurate => ADP + H+ + R1 inner core oligosaccharide lipid A E coli with laurate | cytosol | - | rfaY [EcSMS35_3962] | -
LPS heptose kinase II  LPS core synthesis | ATP + Heptosyl-phospho-heptosyl-heptosyl-kdo2-lipidA => ADP + H+ + R1 inner core oligosaccharide lipid A E coli | cytosol | - | rfaY [EcSMS35_3962] | -

Subsystem: Lipopolysaccharide Biosynthesis,  Recycling